MNXR109003: R04616

Reaction: 20-hydroxy-leukotriene B4 (MNXM727151) = 20-carboxy-leukotriene B4 (MNXM740398)
Not balanced or not checked.
Compounds:
- 20-hydroxy-leukotriene B4 (MNXM727151; chebi:57460), C20H31O5, charge -1, SMILES O=C([O-])CCC[C@H](O)/C=C\C=C\C=C\[C@H](O)C/C=C\CCCCCO
- 20-carboxy-leukotriene B4 (MNXM740398; chebi:90722), C20H28O6, charge -2, SMILES O=C([O-])CCCC/C=C\C[C@@H](O)/C=C/C=C/C=C\[C@@H](O)CCCC(=O)[O-]

The same reaction in each source database:
- KEGG R04616: 20-OH-Leukotriene B4 <=> 20-COOH-Leukotriene B4
- ModelSEED rxn03163 (R04616): 20-OH-LTB4 = 20-COOH-LTB4
